Schematic representation of the autophagy pathway from reference by Seiliez et al
Identification and Characterization of Four Autophagy-Related Genes That Are Expressed in Response to Hypoxia in the Brain of the Oriental River Prawn (Macrobrachium nipponense). Shengming Sun, et al. Int J Mol Sci. 2019 Apr;20(8):1856. PMC6514668, F1

Schematic representation of the autophagy pathway from reference by Seiliez et al. (2010).

Text mining of the figure suggests these Homo sapiens genes: ATG12, ATG5, ATG7, ATG10, ATG3
